Curated chemical-gene interactions, Comparative Toxicogenomics Database
Organism: Rattus norvegicus

The compound results in decreased activity of protein:
- Alad, Alas1 (PMID 23086635)

Effects on cell and tissue processes:
- the compound affects porphyrin-containing compound metabolic process, in Liver (PMID 23086635)
- the compound affects regulation of heme biosynthetic process, in Liver (PMID 23086635)

Compound: 2,2',3,3',4,4',6,6'-octabromodiphenyl ether (MeSH C511855)
